RSL1D1: pathway-derived functional interactions
Reactome functional interaction network. Organism: Homo sapiens.

RSL1D1 is acted on by [expression control] MYC.